tRNA containing N6-methyladenine (cpd12485) in ModelSEED biochemistry

formula C21H28N5O19P3R2, charge -4, mass 671.0

KEGG C04159

Formed in:
- S-Adenosyl-L-methionine + tRNA <=> S-Adenosyl-homocysteine + tRNA containing N6-methyladenine (rxn05866, EC 2.1.1.55)
- S-Adenosyl-L-methionine + tRNA adenine <=> S-Adenosyl-homocysteine + H+ + tRNA containing N6-methyladenine (rxn14338, EC 2.1.1.55)